Relations of Homo sapiens KCNH2 in PathBank, through Pathway Commons
These relations were computed from reaction records, so a cited paper may support only one of the underlying steps.

KCNH2 catalyses a step that follows the step catalysed by SLC12A1 [PMID 7629105, 8640224, 9023774, 9230439, 9452476, 9831708 and 53 more].
KCNH2 catalyses a step that precedes the step catalysed by SLC12A1 [PMID 7629105, 8640224, 9023774, 9230439, 9355073, 9452476 and 55 more].